Biomass synthesis in Lacticaseibacillus casei
Subsystem of Koduru2022 - Lactobacillus casei LC5 (BioModels MODEL2210190003), a genome-scale metabolic model of Lacticaseibacillus casei. It holds 3 reactions.

reaction | equation | compartment | EC | gene rule | PMID
PROTS: protein synthesis_LCA belonging to biomass version 6.0 | 0.08302 L-Alanyl-tRNA(Ala) + 0.04492 L-Arginyl-tRNA(Arg) + 0.03743 L-Asparaginyl-tRNA(Asn) + 0.07767 L-Aspartyl-tRNA(Asp) + 0.306 ATP + 0.00177 L-Cysteinyl-tRNA(Cys) + 0.03544 L-Glutaminyl-tRNA(Gln) + 0.07248 L-Glutamyl-tRNA(Glu) + 0.08391 Glycyl-tRNA(Gly) + 2 GTP + 2.306 H2O + 0.02262 L-Histidyl-tRNA(His) + 0.06767 L-Isoleucyl-tRNA(Ile) + 0.08005 L-Leucyl-tRNA(Leu) + 0.06348 L-Lysine-tRNA (Lys) + 0.02793 L-Methionyl-tRNA (Met) + 0.03372 L-Phenylalanyl-tRNA(Phe) + 0.04396 L-Prolyl-tRNA(Pro) + 0.04097 L-Seryl-tRNA(Ser) + 0.06247 L-Threonyl-tRNA(Thr) + 0.00462 L-Tryptophanyl-tRNA(Trp) + 0.03209 L-Tyrosyl-tRNA(Tyr) + 0.08378 L-Valyl-tRNA(Val) => PROT_LCA + 0.306 ADP + 2 GDP + 2.306 H+ + 2.306 Phosphate + 0.08302 tRNA(Ala) + 0.04492 tRNA(Arg) + 0.03743 tRNA(Asn) + 0.07767 tRNA(Asp) + 0.00177 tRNA(Cys) + 0.10792 tRNA (Glu) + 0.08391 tRNA(Gly) + 0.02262 tRNA(His) + 0.06767 tRNA(Ile) + 0.08005 tRNA(Leu) + 0.06348 tRNA(Lys) + 0.02793 tRNA(Met) + 0.03372 tRNA(Phe) + 0.04396 tRNA(Pro) + 0.04097 tRNA(Ser) + 0.06247 tRNA(Thr) + 0.00462 tRNA(Trp) + 0.03209 tRNA(Tyr) + 0.08378 tRNA(Val) | cytosol | - | - | -
DNAS: DNA synthesis,  LPL specific | 1.37 ATP + 0.2685 dATP + 0.2315 dCTP + 0.2315 dGTP + 0.2685 dTTP + 1.37 H2O => DNA_LCA + 1.37 ADP + 1.37 H+ + 1.37 Phosphate + Diphosphate | cytosol | - | - | -
RNAS: RNA synthesis, L.plantarum specific | 0.66 ATP + 0.2 CTP + 0.32 GTP + 0.4 H2O + 0.22 UTP => RNA_LCA + 0.4 ADP + 0.4 H+ + 0.4 Phosphate + Diphosphate | cytosol | - | - | -